Central Metabolism in Streptomyces coelicolor A3(2)
Subsystem of Sco-GEM, a genome-scale metabolic model of Streptomyces coelicolor A3(2). It holds 6 reactions and 16 genes.
The model file names no subsystems; reactions are grouped by the subsystem or pathway that their identifiers have in BiGG, VMH, KEGG or MetaCyc, so a group may be only a fragment of its pathway.

1. Glycerol-3-phosphate dehydrogenase (G3PD), EC 1.1.5.3
   Flavin adenine dinucleotide oxidized + Glycerol 3-phosphate => Dihydroxyacetone phosphate + Flavin adenine dinucleotide reduced  (cytoplasm)
   Genes: SCO0670 or SCI52.03 or SCD63.06 or (SC8F11.31 and SC8F11.32)

2. succinate semialdehyde reductase;succinate semialdehyde reductase (NADPH) (GHBDHy), EC 1.1.1.-, 1.1.1.
   H+ + Nicotinamide adenine dinucleotide phosphate - reduced + Succinic semialdehyde => 4-hydroxybutanoate + Nicotinamide adenine dinucleotide phosphate  (cytoplasm)
   Genes: G_SCO0645

3. isobutyryl-CoA mutase (irreversible) (IBTMr), EC 5.4.99.13
   Isobutyryl-CoA <=> Butanoyl-CoA  (cytoplasm)
   Genes: SCO5415 and (SCO4800 or SC3D9.01)

4. inositol 2-dehydrogenase (INS2D), EC 1.1.1.18
   myo-Inositol + Nicotinamide adenine dinucleotide <=> 2-Inosose + H+ + Nicotinamide adenine dinucleotide - reduced  (cytoplasm)
   Genes: SCAH10.20c or SC8F11.10c or SC5H1.38

5. 3-oxoacid CoA-transferase (Succinyl-CoA: acetoacetate) (OCOAT1), EC 2.8.3.5
   Acetoacetate + Succinyl-CoA <=> Acetoacetyl-CoA + Succinate  (cytoplasm)
   Genes: SCO6702 and SCO6703

6. Pyruvate,phosphate dikinase (PPDK), EC 2.7.9.1
   ATP + Phosphate + Pyruvate <=> AMP + H+ + Phosphoenolpyruvate + Diphosphate  (cytoplasm)
   Genes: SCJ12.20 or SC7A8.33c

Genes: SCO0670, SCI52.03, SCD63.06, SC8F11.31, SC8F11.32, G_SCO0645, SCO5415, SCO4800, SC3D9.01, SCAH10.20c, SC8F11.10c, SC5H1.38, SCO6702, SCO6703, SCJ12.20, SC7A8.33c